Translational impact of the mTOR signaling pathway
Found in translation of mTOR signaling. John G Clohessy, et al. Cell Res. 2012 Sep;22(9):1315-1318. PMC3434350, F1

Translational impact of the mTOR signaling pathway. Multiple cellular pathways are regulated by signaling from mTOR complexes, including regulation of autophagy, lipid metabolism, and control of actin cytoskeleton in addition to the regulation of translation. Translational control by mTOR is regulated predominantly by signaling from mTORC1, and mediated by phosphorylation of 4E-BPs and S6K, which directly influence the function of eIF4E and RpS6, respectively. Now, two papers by Hsieh et al. and Thoreen et al. demonstrate that mTOR signaling to the ribosome can regulate a specific subset of mRNA transcripts, the majority of which contain a 5′ TOP, a 5′ TOP-like or a novel PRTE element in their 5′ UTR regions. While Thoreen et al. now establish an important mTOR-sensitive regulation of eIF4G1 downstream of 4E-BPs, Hsieh et al. focus on a subset of mRNA transcripts (YB-1, CD44, MTA1 and vimentin) strongly linked to regulation of metastasis, and propose that they play a role in the progression of Pten-loss-driven prostate cancer through hyperactivation of the mTOR signaling pathway. While, the ATP site inhibitor INK128 was shown to inhibit tumor progression in mice, it should be noted that such inhibitors also block all activities of mTORC1 and 2, and while they can successfully block the translational up-regulation of the 4-gene metastasis signature described by Hsieh et al., they also block other metastatic pathways regulated by independently controlled mTOR pathways.

Automatic matches of the figure's words to Homo sapiens gene names (unchecked): RPS6, EIF4G1, EIF4E, CD44, VIM, MTA1
